CUEDC1 (CUE domain containing 1)
Signalling relations curated in SPIKE. Organism: Homo sapiens.

- Interacts with: SMURF2 (Y2H) [PMID 15231748]